Gautam2020-Metabolic network of Thermotoga sp. Strain RQ7 (BioModels BIOMD0000001092): Glutathione metabolism
Organism: Thermotoga sp. RQ7
7 reactions and 4 genes.
The model assigns no subsystems; reactions are grouped by the KEGG pathway of their KEGG reaction, so a group may be only a fragment of its pathway.

1. Ornithine Decarboxylase, EC 4.1.1.17
   H + Ornithine -> CO2 + Putrescine  (cytosol)
   Genes: TRQ7_RS05380

2. Spermidine synthase, EC 2.5.1.16
   S-Adenosylmethioninamine + Putrescine -> 5-Methylthioadenosine + H + Spermidine  (cytosol)
   Genes: TRQ7_RS01430

3. Spermine synthase, EC 2.5.1.22, 2.5.1.16
   S-Adenosylmethioninamine + Spermidine -> 5-Methylthioadenosine + H + Spermine  (cytosol)

4. Gamma-glutamylcysteine synthetase, EC 6.3.2.2
   ATP + L-Cysteine + L-Glutamate -> ADP + Gamma-L-Glutamyl-L-cysteine + H + Phosphate  (cytosol)

5. 6 phospho D gluconate NADP 2 oxidoreductase decarboxylating c, EC 1.1.1.44, 1.1.1.351
   NADP + 6 Phospho D gluconate -> CO2 + NADPH + D Ribulose5 phosphate  (cytosol)
   Genes: TRQ7_RS02620

6. Isocitrate dehydrogenase (NADP), EC 1.1.1.42
   Isocitrate + NADP <-> 2_Oxoglutarate + CO2 + NADPH  (cytosol)
   Genes: TRQ7_RS08470

7. Glycogen transport in, EC 6.3.2.3
   Glycogen [extracellular space] -> Glycogen [cytosol]

Genes: TRQ7_RS05380, TRQ7_RS01430, TRQ7_RS02620, TRQ7_RS08470